NADH-ubiquinone oxidoreductase chain 3 (gene MT-ND3, UniProt P03898, BMDBP00336)

Organism: Bos taurus
Type: enzyme
EC: 7.1.1.2
General function: Energy production and conversion
Specific function: Core subunit of the mitochondrial membrane respiratory chain NADH dehydrogenase (Complex I) that is believed to belong to the minimal assembly required for catalysis. Complex I functions in the transfer of electrons from NADH to the respiratory chain. The immediate electron acceptor for the enzyme is believed to be ubiquinone.

Associated metabolites
NAD; Ubiquinol; QH2; NADH; Ubiquinone; Ubiquinol-6